# DAPK2

Organism: Rattus norvegicus
Source: iPTMnet
Note: the organism is that of the substrates

Substrates (phosphorylation sites) (1):
- Myl9 (myosin light chain 9): S20 (UniProt); PMID 8702756
